A biochemical reaction

Equation
3alpha-Hydroxyglycyrrhetinate + NADP+ <=> 3-Oxoglycyrrhetinate + NADPH + H+

Compounds
NADPH (C00005, C21H30N7O17P3)
NADP+ (C00006, C21H29N7O17P3)
H+ (C00080, H)
3-Oxoglycyrrhetinate (C02943, C30H44O4)
3alpha-Hydroxyglycyrrhetinate (C03930, C30H46O4)

Substrate-product pairs
NADPH / NADP+ (RC00001)
3-Oxoglycyrrhetinate / 3alpha-Hydroxyglycyrrhetinate (RC00127)

The reaction described above: 3alpha-hydroxyglycyrrhetinate:NADP+ 3-oxidoreductase
KEGG reaction R04099

Enzymes
3alpha-hydroxyglycyrrhetinate dehydrogenase (EC 1.1.1.230)

Cross-references
RHEA: 20819
